Other pathways involved in the regulation of CD133 and the cell cycle (By Figdraw
Unveiling the impact of CD133 on cell cycle regulation in radio- and chemo-resistance of cancer stem cells. Luyao Wu, et al. Front Public Health. 2025;13(NA). PMC11839412, F4

Other pathways involved in the regulation of CD133 and the cell cycle (By Figdraw.). CD133 up-regulates BMI1 expression and activates the NF-κB signaling pathway. The interaction between DUOXA1 and TP53 can influence the cell cycle by affecting the WNT, Notch, and Hedgehog pathways. TP53 suppresses CD133 expression. The IL-8 and IL-8 receptor complex, along with STAT, can induce CD133 expression, and CD133 itself can influence IL-8 levels and JAK/STAT signaling pathway. Additionally, IL-6 and STAT3 bind to the CD133 promoter, increasing CD133 protein levels. Both IL-6/STAT3 and NF-κB subunit positively regulate HIF-1α transcription. The relationship between these pathways is that NF-κB and JAK/STAT are mutually regulated, with both ways regulating IL-8. p53 can activate JAK/STAT, and P21 expression is mediated by JAK/STAT activation

Candidate Homo sapiens genes, from OCR of the figure and alias matching: BMI1, HDAC1, TP53, DUOXA1, STAT3
